Wang2016/1 - oncolytic efficacy of M1 virus-SNTM model (BioModels BIOMD0000000780)

Organism: Homo sapiens
Publication: PMID 26976483
Annotated as: GO:0002418, NCIT:C62713

The paper describes a model of oncolytic virotherapy. Created by COPASI 4.25 (Build 207)
This model is described in the article: A mathematical model verifying potent oncolytic efficacy of M1 virus Zizi Wang, Zhiming Guo, Huaqin Peng Mathematical Biosciences 276 (2016) 19–27
Abstract: Motivated by the latest findings in a recent medical experiment [19] which identify a naturally occurring alphavirus (M1) as a novel selective killer targeting zinc-finger antiviral protein (ZAP)-deficient cancer cells, we propose a mathematical model to illustrate the growth of normal cells, tumor cells and the M1 virus with limited nutrient. In order to better understand biological mechanisms, we discuss two cases of the model: without competition and with competition. In the first part, the explicit threshold condi- tions for the persistence of normal cells (or tumor cells) is obtained accompanying with the biological explanations. The second part indicates that when competing with tumor cells, the normal cells will ex- tinct if M1 virus is ignored; Whereas, when M1 virus is considered, the growth trend of normal cells is similar to the one without competition. And by using uniformly strong repeller theorem, the minimum effective dosage of medication is explicitly found which is not reported in [19]. Furthermore, numerical simulations and corresponding biological interpretations are given to support our results.

Compartments: tme (size 1) NCIT:C94498

Species
- S: initial 0.1; NCIT:C1814. nutrient
- N: initial 0.2; CL:0000000. normal cell
- T: initial 0.1; CL:0001064. tumor
- M: initial 0; NCIT:C717. M1 virus

Reactions
1. nutrient supply: (nothing) => S
   rate = tme * Constant_flux__irreversible(a)
2. nutrient decay: S => (nothing)
   rate = tme * d * S
3. nutrient consumption N: S => (nothing)
   modifier: N (raises the rate)
   rate = tme * decrease(u1, S, N)
4. nutrient consumption T: S => (nothing)
   modifier: T (raises the rate)
   rate = tme * decrease(u2, S, T)
5. normal cell growth: (nothing) => N
   modifier: S (raises the rate)
   rate = tme * growth(r1, S, N, u1)
6. normal cell death: N => (nothing)
   rate = tme * death(d, e1, N)
7. tumor growth: (nothing) => T
   modifier: S (raises the rate)
   rate = tme * growth(r2, S, T, u2)
8. tumor death: T => (nothing)
   rate = tme * death(d, e2, T)
9. tumor killing: T => (nothing)
   modifier: M (raises the rate)
   rate = tme * decrease(u3, T, M)
10. virus therapy: (nothing) => M
   rate = tme * Constant_flux__irreversible(b)
11. virus burst: (nothing) => M
   modifier: T (raises the rate)
   rate = tme * growth(r3, T, M, u3)
12. virus clearance: M => (nothing)
   rate = tme * death(d, e3, M)

Rules and equations
- Q2 = a * r2 * u2 / (d * (d + e2))
- Q1 = a * r1 * u1 / (d * (d + e1))
- B0 = d * (d + e1) * (d + e2) * (d + e3) * (Q2 - Q1) / (r1 * u1 * u3 * a)

Functions
- Constant_flux__irreversible(v) = v
- growth(r, mod, pro, u) = r * u * mod * pro
- decrease(u, sub, mod) = u * sub * mod
- death(d, e, sub) = (d + e) * sub

Parameters
a = 0.02 1; d = 0.02 1; u1 = 0.2 1; u2 = 0.4 1; r1 = 0.8 1; e1 = 0.01 1; r2 = 0.8 1; e2 = 0.04 1; u3 = 0.1 1; b = 0.001 1; r3 = 0.5 1; e3 = 0.01 1